MNXR101159: Lysophospholipase L1 (2-acylglycerophosphoglycerol, n-C16:1) (periplasm)

Reaction: sn-glycero-3-phospho-(1'-rac-glycerol) (MNXM1106891) + (9Z)-hexadecenoate (MNXM1107900) + 2 H(+) (MNXM1) = PG(16:1(9Z)/0:0) (MNXM6606) + H2O (WATER)
Mass and charge balanced.
Compounds:
- sn-glycero-3-phospho-(1'-rac-glycerol) (MNXM1106891; chebi:84515), C6H14O8P, charge -1, SMILES O=P([O-])(OCC(O)CO)OC[C@H](O)CO
- (9Z)-hexadecenoate (MNXM1107900; chebi:32372), C16H29O2, charge -1, SMILES CCCCCC/C=C\CCCCCCCC(=O)[O-]
- H(+) (MNXM1; mnx:PROTON), H, charge 1, SMILES [H+]
- PG(16:1(9Z)/0:0) (MNXM6606; chebi:138795), C22H43O9P, charge 0, SMILES CCCCCC/C=C\CCCCCCCC(=O)OC[C@@H](O)COP(=O)(O)OC[C@@H](O)CO
- H2O (WATER; mnx:WATER), H2O, charge 0, SMILES [H]O[H]

The same reaction in each source database:
- BiGG LPLIPAL1G161pp (Lysophospholipase L1 (2-acylglycerophosphoglycerol, n-C16:1) (periplasm)): Glycerophosphoglycerol + H+ + Hexadecenoate (n-C16:1) = 1-Acyl-sn-glycero-3-phosphoglycerol (n-C16:1) + H2O H2O
- VMH LPLIPAL1G161: Water + 1-Acyl-sn-glycero-3-phosphoglycerol (n-C16:1) => h + Hexadecenoate (n-C16:1) + Glycerophosphoglycerol
